Suppression of Antigen Presentation by IL-10
Suppression of Antigen Presentation by IL-10. Sharad K. Mittal, et al. Curr Opin Immunol. ;34:22-27. PMC4444374, F1a

IL-10 signaling leads to the production of numerous gene products (indicated in red) that are capable of suppressing TLR- and IFNγ-signaling in a variety of ways. A. The binding of PAMPs to cell-surface (or intracellular) TLR initiates both MyD88-dependent and independent signaling cascades. Activation of the MyD88-dependent pathway leads to the activation of TRAF6 which in turn activates the MAPK pathway (p38, JNK and ERK MAP kinases), the PI3K/Akt pathway, and the NFκB pathway that lead to nuclear translocation of transcription factors and expression of TLR-stimulated genes. IL-10 signaling leads to STAT3-dependent transcription of miR146b, SOCS1/3, SHIP1, DUSP1, and AMP kinase that interfere with TLR signaling in various ways. miR-146b suppresses expression of TLR4, MyD88, IRAK1/4, and TRAF6 proteins while SOCS1, DUSP1, and SHIP1 suppress the activities of IRAK1/4, p38, and PI3K, respectively. AMP kinase interferes with NFκB signaling by inhibiting the degradation of the NFκB inhibitor IκB. SHIP1 also suppresses MyD88-independent TLR activation by suppressing TBK1 phosphorylation. IL-10 dependent expression of miR-187 and TTP can affect APC function by suppressing expression of inflammatory cytokines including TNF-α. B. The binding of IFNγ to IFNγ-receptor on monocytes/macrophages leads to STAT1-phosphorylation, nuclear translocation of active STAT1 homodimers, and STAT1 binding to gamma-activated sequences (GAS) on IFNγ-target genes. IL-10-signaling leads to the production of SOCS3 that suppresses Jak2-dependent activation of STAT1 in IFNγ-signaled APCs.

Possible Homo sapiens genes, matched automatically to the figure's text: IRF6, MYD88, MIR146B, TRIM69, TICAM1, IRAK1, SOCS1, INPP5D, TBK1, APRT, MFAP1, NFKB1, RELA, RELB, REL, NFKB2, PIK3CA, PIK3CB, PIK3CD, PIK3CG, PIK3R3, PIK3R4, PIK3R5, PIK3R6, PIK3R1, PIK3R2, AKT1, AKT2, AKT3, MAPK1, MAPK3, MAPK11, MAPK12, MAPK13, MAPK14, MAPK8, MAPK9, MAPK10, EPHB2, CRK, AIMP2, GRAP2, AHSA1, POLDIP2, IRF3, TNF, FOS, FOSB, JUN, JUNB, JUND, FOSL1, FOSL2, DUSP1, DUSP12, MIR187, ZFP36, SH3BP4, TLR4
